Curated chemical-gene interactions, Comparative Toxicogenomics Database (part 1 of 10)
Organism: Homo sapiens

The compound results in decreased expression of mRNA:
- ATG5, ATP6V0D1, ATP6V1E1, BECN1, MAP1LC3B, TFE3 (PMID 32439580)
- NOS3 (PMID 19837105)

The compound results in decreased expression of protein:
- ATG5, BCL2L13, BECN1 (PMID 32439580)
- NOS3 (PMID 19837105)

The compound results in increased activity of protein:
- CASP3, CASP9 (PMID 16322111)
- MAPK1, MAPK3 (PMID 21507240)

The compound results in increased phosphorylation of protein:
- MCL1 (PMID 21507240)

The compound results in decreased expression of:
- NOS3 (PMID 19837105)

Interactions in context:
- [the compound co-treated with Deoxycholic Acid co-treated with Chenodeoxycholic Acid co-treated with Glycodeoxycholic Acid co-treated with Glycocholic Acid co-treated with Atazanavir Sulfate] results in decreased expression of ABCB1 mRNA (PMID 33819548)
- [the compound co-treated with Deoxycholic Acid co-treated with Chenodeoxycholic Acid co-treated with Glycodeoxycholic Acid co-treated with Glycocholic Acid co-treated with Tartrazine] results in decreased expression of ABCB1 mRNA (PMID 33819548)
- [6-hydroxy-5-((p- sulfophenyl)azo)-2-naphthalenesulfonic acid disodium salt co-treated with the compound co-treated with Deoxycholic Acid co-treated with Chenodeoxycholic Acid co-treated with Glycodeoxycholic Acid co-treated with Glycocholic Acid] results in increased expression of ABCB11 mRNA (PMID 34589561)
- [the compound co-treated with Deoxycholic Acid co-treated with Chenodeoxycholic Acid co-treated with Glycodeoxycholic Acid co-treated with Glycocholic Acid co-treated with 6-hydroxy-5-((p- sulfophenyl)azo)-2-naphthalenesulfonic acid disodium salt] results in increased expression of ABCB11 mRNA (PMID 33819548)
- [the compound co-treated with Deoxycholic Acid co-treated with Chenodeoxycholic Acid co-treated with Glycodeoxycholic Acid co-treated with Glycocholic Acid co-treated with Acetaminophen] results in decreased expression of ABCB11 mRNA (PMID 33819548)
- [the compound co-treated with Deoxycholic Acid co-treated with Chenodeoxycholic Acid co-treated with Glycodeoxycholic Acid co-treated with Glycocholic Acid co-treated with Triclosan] results in increased expression of ABCB11 mRNA (PMID 33819548)
- [the compound co-treated with Deoxycholic Acid co-treated with Chenodeoxycholic Acid co-treated with Glycodeoxycholic Acid co-treated with Glycocholic Acid] results in increased expression of ABCB11 mRNA (PMID 32152650, 33819548, 34589561)
- [the compound co-treated with Deoxycholic Acid co-treated with Chenodeoxycholic Acid co-treated with Glycodeoxycholic Acid co-treated with Glycocholic Acid co-treated with Acetaminophen] results in decreased expression of ABCB4 mRNA (PMID 33819548)
- [the compound co-treated with Deoxycholic Acid co-treated with Chenodeoxycholic Acid co-treated with Glycodeoxycholic Acid co-treated with Glycocholic Acid co-treated with Atazanavir Sulfate] results in decreased expression of ABCB4 mRNA (PMID 33819548)
- [the compound co-treated with Deoxycholic Acid co-treated with Chenodeoxycholic Acid co-treated with Glycodeoxycholic Acid co-treated with Glycocholic Acid co-treated with Cyclosporine] results in decreased expression of ABCB4 mRNA (PMID 33819548)
- [the compound co-treated with Deoxycholic Acid co-treated with Chenodeoxycholic Acid co-treated with Glycodeoxycholic Acid co-treated with Glycocholic Acid co-treated with nefazodone] results in increased expression of ABCB4 mRNA (PMID 33819548)
- [the compound co-treated with Deoxycholic Acid co-treated with Chenodeoxycholic Acid co-treated with Glycodeoxycholic Acid co-treated with Glycocholic Acid co-treated with Tartrazine] results in decreased expression of ABCB4 mRNA (PMID 33819548)
- [the compound co-treated with Deoxycholic Acid co-treated with Chenodeoxycholic Acid co-treated with Glycodeoxycholic Acid co-treated with Glycocholic Acid] results in increased expression of ABCB4 mRNA (PMID 33819548, 34589561)
- [the compound co-treated with Deoxycholic Acid co-treated with Chenodeoxycholic Acid co-treated with Glycodeoxycholic Acid co-treated with Glycocholic Acid co-treated with Acetaminophen] results in increased expression of ABCC1 mRNA (PMID 33819548)
- [the compound co-treated with Deoxycholic Acid co-treated with Chenodeoxycholic Acid co-treated with Glycodeoxycholic Acid co-treated with Glycocholic Acid co-treated with Tartrazine] results in increased expression of ABCC1 mRNA (PMID 33819548)
- [Triclosan co-treated with the compound co-treated with Deoxycholic Acid co-treated with Chenodeoxycholic Acid co-treated with Glycodeoxycholic Acid co-treated with Glycocholic Acid] results in increased expression of ABCC11 mRNA (PMID 34589561)
- [the compound co-treated with Deoxycholic Acid co-treated with Chenodeoxycholic Acid co-treated with Glycodeoxycholic Acid co-treated with Glycocholic Acid co-treated with 6-hydroxy-5-((p- sulfophenyl)azo)-2-naphthalenesulfonic acid disodium salt] results in increased expression of ABCC2 mRNA (PMID 33819548)
- [the compound co-treated with Deoxycholic Acid co-treated with Chenodeoxycholic Acid co-treated with Glycodeoxycholic Acid co-treated with Glycocholic Acid co-treated with Acetaminophen] results in decreased expression of ABCC2 mRNA (PMID 33819548)
- [the compound co-treated with Deoxycholic Acid co-treated with Chenodeoxycholic Acid co-treated with Glycodeoxycholic Acid co-treated with Glycocholic Acid co-treated with Tartrazine] results in decreased expression of ABCC2 mRNA (PMID 33819548)
- [Cyclosporine co-treated with the compound co-treated with Deoxycholic Acid co-treated with Chenodeoxycholic Acid co-treated with Glycodeoxycholic Acid co-treated with Glycocholic Acid] results in decreased expression of ABCC3 mRNA (PMID 32152650)
- [the compound co-treated with Deoxycholic Acid co-treated with Chenodeoxycholic Acid co-treated with Glycodeoxycholic Acid co-treated with Glycocholic Acid co-treated with 6-hydroxy-5-((p- sulfophenyl)azo)-2-naphthalenesulfonic acid disodium salt] results in decreased expression of ABCC3 mRNA (PMID 33819548)
- [the compound co-treated with Deoxycholic Acid co-treated with Chenodeoxycholic Acid co-treated with Glycodeoxycholic Acid co-treated with Glycocholic Acid co-treated with Acetaminophen] results in decreased expression of ABCC3 mRNA (PMID 33819548)
- [the compound co-treated with Deoxycholic Acid co-treated with Chenodeoxycholic Acid co-treated with Glycodeoxycholic Acid co-treated with Glycocholic Acid co-treated with Tartrazine] results in decreased expression of ABCC3 mRNA (PMID 33819548)
- [nefazodone co-treated with the compound co-treated with Deoxycholic Acid co-treated with Chenodeoxycholic Acid co-treated with Glycodeoxycholic Acid co-treated with Glycocholic Acid] results in decreased expression of ABCC3 mRNA (PMID 32152650)
- [the compound co-treated with Deoxycholic Acid co-treated with Chenodeoxycholic Acid co-treated with Glycodeoxycholic Acid co-treated with Glycocholic Acid co-treated with Acetaminophen] results in increased expression of ABCC4 mRNA (PMID 33819548)
- [the compound co-treated with Deoxycholic Acid co-treated with Chenodeoxycholic Acid co-treated with Glycodeoxycholic Acid co-treated with Glycocholic Acid co-treated with Tartrazine] results in increased expression of ABCC4 mRNA (PMID 33819548)
- [the compound co-treated with Deoxycholic Acid co-treated with Chenodeoxycholic Acid co-treated with Glycodeoxycholic Acid co-treated with Glycocholic Acid co-treated with Triclosan] results in increased expression of ABCC4 mRNA (PMID 33819548)
- [nefazodone co-treated with the compound co-treated with Deoxycholic Acid co-treated with Chenodeoxycholic Acid co-treated with Glycodeoxycholic Acid co-treated with Glycocholic Acid] results in increased expression of ABCC4 mRNA (PMID 32152650)
- [6-hydroxy-5-((p- sulfophenyl)azo)-2-naphthalenesulfonic acid disodium salt co-treated with the compound co-treated with Deoxycholic Acid co-treated with Chenodeoxycholic Acid co-treated with Glycodeoxycholic Acid co-treated with Glycocholic Acid] results in increased expression of ABCG1 mRNA (PMID 34589561)
- [the compound co-treated with Deoxycholic Acid co-treated with Chenodeoxycholic Acid co-treated with Glycodeoxycholic Acid co-treated with Glycocholic Acid co-treated with 6-hydroxy-5-((p- sulfophenyl)azo)-2-naphthalenesulfonic acid disodium salt] results in increased expression of ABCG2 mRNA (PMID 33819548)
- [the compound co-treated with Deoxycholic Acid co-treated with Chenodeoxycholic Acid co-treated with Glycodeoxycholic Acid co-treated with Glycocholic Acid co-treated with Atazanavir Sulfate] results in increased expression of ABCG2 mRNA (PMID 33819548)
- [the compound co-treated with Deoxycholic Acid co-treated with Chenodeoxycholic Acid co-treated with Glycodeoxycholic Acid co-treated with Glycocholic Acid co-treated with Cyclosporine] results in increased expression of ABCG2 mRNA (PMID 33819548)
- [the compound co-treated with Deoxycholic Acid co-treated with Chenodeoxycholic Acid co-treated with Glycodeoxycholic Acid co-treated with Glycocholic Acid co-treated with nefazodone] results in increased expression of ABCG2 mRNA (PMID 33819548)
- [the compound co-treated with Deoxycholic Acid co-treated with Chenodeoxycholic Acid co-treated with Glycodeoxycholic Acid co-treated with Glycocholic Acid co-treated with Tartrazine] results in decreased expression of ABCG2 mRNA (PMID 33819548)
- [the compound co-treated with Deoxycholic Acid co-treated with Chenodeoxycholic Acid co-treated with Glycodeoxycholic Acid co-treated with Glycocholic Acid co-treated with Acetaminophen] results in decreased expression of ABCG5 mRNA (PMID 33819548)
- [the compound co-treated with Deoxycholic Acid co-treated with Chenodeoxycholic Acid co-treated with Glycodeoxycholic Acid co-treated with Glycocholic Acid co-treated with Atazanavir Sulfate] results in decreased expression of ABCG5 mRNA (PMID 33819548)
- [the compound co-treated with Deoxycholic Acid co-treated with Chenodeoxycholic Acid co-treated with Glycodeoxycholic Acid co-treated with Glycocholic Acid co-treated with Cyclosporine] results in decreased expression of ABCG5 mRNA (PMID 33819548)
- [the compound co-treated with Deoxycholic Acid co-treated with Chenodeoxycholic Acid co-treated with Glycodeoxycholic Acid co-treated with Glycocholic Acid co-treated with nefazodone] results in decreased expression of ABCG5 mRNA (PMID 33819548)
- [the compound co-treated with Deoxycholic Acid co-treated with Chenodeoxycholic Acid co-treated with Glycodeoxycholic Acid co-treated with Glycocholic Acid co-treated with Tartrazine] results in decreased expression of ABCG5 mRNA (PMID 33819548)
- [the compound co-treated with Deoxycholic Acid co-treated with Chenodeoxycholic Acid co-treated with Glycodeoxycholic Acid co-treated with Glycocholic Acid co-treated with 6-hydroxy-5-((p- sulfophenyl)azo)-2-naphthalenesulfonic acid disodium salt] results in decreased expression of ABCG8 mRNA (PMID 33819548)
- [the compound co-treated with Deoxycholic Acid co-treated with Chenodeoxycholic Acid co-treated with Glycodeoxycholic Acid co-treated with Glycocholic Acid co-treated with Acetaminophen] results in decreased expression of ABCG8 mRNA (PMID 33819548)
- [the compound co-treated with Deoxycholic Acid co-treated with Chenodeoxycholic Acid co-treated with Glycodeoxycholic Acid co-treated with Glycocholic Acid co-treated with Atazanavir Sulfate] results in decreased expression of ABCG8 mRNA (PMID 33819548)
- [the compound co-treated with Deoxycholic Acid co-treated with Chenodeoxycholic Acid co-treated with Glycodeoxycholic Acid co-treated with Glycocholic Acid co-treated with Cyclosporine] results in decreased expression of ABCG8 mRNA (PMID 33819548)
- [the compound co-treated with Deoxycholic Acid co-treated with Chenodeoxycholic Acid co-treated with Glycodeoxycholic Acid co-treated with Glycocholic Acid co-treated with nefazodone] results in decreased expression of ABCG8 mRNA (PMID 33819548)
- [the compound co-treated with Deoxycholic Acid co-treated with Chenodeoxycholic Acid co-treated with Glycodeoxycholic Acid co-treated with Glycocholic Acid co-treated with Tartrazine] results in decreased expression of ABCG8 mRNA (PMID 33819548)
- [Triclosan co-treated with the compound co-treated with Deoxycholic Acid co-treated with Chenodeoxycholic Acid co-treated with Glycodeoxycholic Acid co-treated with Glycocholic Acid] results in decreased expression of ACOT12 mRNA (PMID 34589561)
- [the compound co-treated with Deoxycholic Acid co-treated with Chenodeoxycholic Acid co-treated with Glycodeoxycholic Acid co-treated with Glycocholic Acid co-treated with Acetaminophen] results in decreased expression of ACSL1 mRNA (PMID 33819548)
- [the compound co-treated with Deoxycholic Acid co-treated with Chenodeoxycholic Acid co-treated with Glycodeoxycholic Acid co-treated with Glycocholic Acid co-treated with Atazanavir Sulfate] results in decreased expression of ACSL1 mRNA (PMID 33819548)
- [the compound co-treated with Deoxycholic Acid co-treated with Chenodeoxycholic Acid co-treated with Glycodeoxycholic Acid co-treated with Glycocholic Acid co-treated with Cyclosporine] results in decreased expression of ACSL1 mRNA (PMID 33819548)
- [the compound co-treated with Deoxycholic Acid co-treated with Chenodeoxycholic Acid co-treated with Glycodeoxycholic Acid co-treated with Glycocholic Acid co-treated with nefazodone] results in decreased expression of ACSL1 mRNA (PMID 33819548)
- [Acetaminophen co-treated with the compound co-treated with Deoxycholic Acid co-treated with Chenodeoxycholic Acid co-treated with Glycodeoxycholic Acid co-treated with Glycocholic Acid] results in decreased expression of ACSM2A mRNA (PMID 34589561)
- [Tartrazine co-treated with the compound co-treated with Deoxycholic Acid co-treated with Chenodeoxycholic Acid co-treated with Glycodeoxycholic Acid co-treated with Glycocholic Acid] results in decreased expression of ACSM2A mRNA (PMID 34589561)
- [Triclosan co-treated with the compound co-treated with Deoxycholic Acid co-treated with Chenodeoxycholic Acid co-treated with Glycodeoxycholic Acid co-treated with Glycocholic Acid] results in decreased expression of ACSM3 mRNA (PMID 34589561)
- [the compound co-treated with Deoxycholic Acid co-treated with Chenodeoxycholic Acid co-treated with Glycodeoxycholic Acid co-treated with Glycocholic Acid co-treated with 6-hydroxy-5-((p- sulfophenyl)azo)-2-naphthalenesulfonic acid disodium salt] results in increased expression of ADGRG1 mRNA (PMID 33819548)
- [the compound co-treated with Deoxycholic Acid co-treated with Chenodeoxycholic Acid co-treated with Glycodeoxycholic Acid co-treated with Glycocholic Acid co-treated with Atazanavir Sulfate] results in increased expression of ADGRG1 mRNA (PMID 33819548)
- [the compound co-treated with Deoxycholic Acid co-treated with Chenodeoxycholic Acid co-treated with Glycodeoxycholic Acid co-treated with Glycocholic Acid co-treated with Cyclosporine] results in increased expression of ADGRG1 mRNA (PMID 33819548)
- [the compound co-treated with Deoxycholic Acid co-treated with Chenodeoxycholic Acid co-treated with Glycodeoxycholic Acid co-treated with Glycocholic Acid co-treated with nefazodone] results in increased expression of ADGRG1 mRNA (PMID 33819548)
- [the compound co-treated with Deoxycholic Acid co-treated with Chenodeoxycholic Acid co-treated with Glycodeoxycholic Acid co-treated with Glycocholic Acid co-treated with Tartrazine] results in increased expression of ADGRG1 mRNA (PMID 33819548)
- [the compound co-treated with Deoxycholic Acid co-treated with Chenodeoxycholic Acid co-treated with Glycodeoxycholic Acid co-treated with Glycocholic Acid] results in increased expression of ADGRG1 mRNA (PMID 33819548)
- [Acetaminophen co-treated with the compound co-treated with Deoxycholic Acid co-treated with Chenodeoxycholic Acid co-treated with Glycodeoxycholic Acid co-treated with Glycocholic Acid] results in decreased expression of ADH1A mRNA (PMID 34589561)
- [Tartrazine co-treated with the compound co-treated with Deoxycholic Acid co-treated with Chenodeoxycholic Acid co-treated with Glycodeoxycholic Acid co-treated with Glycocholic Acid] results in decreased expression of ADH1A mRNA (PMID 34589561)
- [Acetaminophen co-treated with the compound co-treated with Deoxycholic Acid co-treated with Chenodeoxycholic Acid co-treated with Glycodeoxycholic Acid co-treated with Glycocholic Acid] results in decreased expression of ADH1B mRNA (PMID 34589561)
- [Triclosan co-treated with the compound co-treated with Deoxycholic Acid co-treated with Chenodeoxycholic Acid co-treated with Glycodeoxycholic Acid co-treated with Glycocholic Acid] results in decreased expression of ADH1B mRNA (PMID 34589561)
- [the compound co-treated with Deoxycholic Acid co-treated with Chenodeoxycholic Acid co-treated with Glycodeoxycholic Acid co-treated with Glycocholic Acid co-treated with 6-hydroxy-5-((p- sulfophenyl)azo)-2-naphthalenesulfonic acid disodium salt] results in decreased expression of ADH1C mRNA (PMID 33819548)
- [the compound co-treated with Deoxycholic Acid co-treated with Chenodeoxycholic Acid co-treated with Glycodeoxycholic Acid co-treated with Glycocholic Acid co-treated with Acetaminophen] results in decreased expression of ADH1C mRNA (PMID 33819548)
- [the compound co-treated with Deoxycholic Acid co-treated with Chenodeoxycholic Acid co-treated with Glycodeoxycholic Acid co-treated with Glycocholic Acid co-treated with Atazanavir Sulfate] results in decreased expression of ADH1C mRNA (PMID 33819548)
- [the compound co-treated with Deoxycholic Acid co-treated with Chenodeoxycholic Acid co-treated with Glycodeoxycholic Acid co-treated with Glycocholic Acid co-treated with Cyclosporine] results in decreased expression of ADH1C mRNA (PMID 33819548)
- [the compound co-treated with Deoxycholic Acid co-treated with Chenodeoxycholic Acid co-treated with Glycodeoxycholic Acid co-treated with Glycocholic Acid co-treated with nefazodone] results in decreased expression of ADH1C mRNA (PMID 33819548)
- [the compound co-treated with Deoxycholic Acid co-treated with Chenodeoxycholic Acid co-treated with Glycodeoxycholic Acid co-treated with Glycocholic Acid co-treated with Tartrazine] results in decreased expression of ADH1C mRNA (PMID 33819548)
- [the compound co-treated with Deoxycholic Acid co-treated with Chenodeoxycholic Acid co-treated with Glycodeoxycholic Acid co-treated with Glycocholic Acid] results in decreased expression of ADH1C mRNA (PMID 33819548, 34589561)
- [Triclosan co-treated with the compound co-treated with Deoxycholic Acid co-treated with Chenodeoxycholic Acid co-treated with Glycodeoxycholic Acid co-treated with Glycocholic Acid] results in decreased expression of ADH1C mRNA (PMID 34589561)
- [6-hydroxy-5-((p- sulfophenyl)azo)-2-naphthalenesulfonic acid disodium salt co-treated with the compound co-treated with Deoxycholic Acid co-treated with Chenodeoxycholic Acid co-treated with Glycodeoxycholic Acid co-treated with Glycocholic Acid] results in decreased expression of ADH4 mRNA (PMID 34589561)
- [Acetaminophen co-treated with the compound co-treated with Deoxycholic Acid co-treated with Chenodeoxycholic Acid co-treated with Glycodeoxycholic Acid co-treated with Glycocholic Acid] results in decreased expression of ADH4 mRNA (PMID 34589561)
- [the compound co-treated with Deoxycholic Acid co-treated with Chenodeoxycholic Acid co-treated with Glycodeoxycholic Acid co-treated with Glycocholic Acid co-treated with 6-hydroxy-5-((p- sulfophenyl)azo)-2-naphthalenesulfonic acid disodium salt] results in decreased expression of ADH4 mRNA (PMID 33819548)
- [the compound co-treated with Deoxycholic Acid co-treated with Chenodeoxycholic Acid co-treated with Glycodeoxycholic Acid co-treated with Glycocholic Acid co-treated with Acetaminophen] results in decreased expression of ADH4 mRNA (PMID 33819548)
- [the compound co-treated with Deoxycholic Acid co-treated with Chenodeoxycholic Acid co-treated with Glycodeoxycholic Acid co-treated with Glycocholic Acid co-treated with Atazanavir Sulfate] results in decreased expression of ADH4 mRNA (PMID 33819548)
- [the compound co-treated with Deoxycholic Acid co-treated with Chenodeoxycholic Acid co-treated with Glycodeoxycholic Acid co-treated with Glycocholic Acid co-treated with Cyclosporine] results in decreased expression of ADH4 mRNA (PMID 33819548)
- [the compound co-treated with Deoxycholic Acid co-treated with Chenodeoxycholic Acid co-treated with Glycodeoxycholic Acid co-treated with Glycocholic Acid co-treated with nefazodone] results in decreased expression of ADH4 mRNA (PMID 33819548)
- [the compound co-treated with Deoxycholic Acid co-treated with Chenodeoxycholic Acid co-treated with Glycodeoxycholic Acid co-treated with Glycocholic Acid co-treated with Tartrazine] results in decreased expression of ADH4 mRNA (PMID 33819548)
- [the compound co-treated with Deoxycholic Acid co-treated with Chenodeoxycholic Acid co-treated with Glycodeoxycholic Acid co-treated with Glycocholic Acid] results in decreased expression of ADH4 mRNA (PMID 33819548, 34589561)
- [Tartrazine co-treated with the compound co-treated with Deoxycholic Acid co-treated with Chenodeoxycholic Acid co-treated with Glycodeoxycholic Acid co-treated with Glycocholic Acid] results in decreased expression of ADH4 mRNA (PMID 34589561)
- [Triclosan co-treated with the compound co-treated with Deoxycholic Acid co-treated with Chenodeoxycholic Acid co-treated with Glycodeoxycholic Acid co-treated with Glycocholic Acid] results in decreased expression of ADH4 mRNA (PMID 34589561)
- [the compound co-treated with Deoxycholic Acid co-treated with Chenodeoxycholic Acid co-treated with Glycodeoxycholic Acid co-treated with Glycocholic Acid co-treated with 6-hydroxy-5-((p- sulfophenyl)azo)-2-naphthalenesulfonic acid disodium salt] results in decreased expression of ADH6 mRNA (PMID 33819548)
- [the compound co-treated with Deoxycholic Acid co-treated with Chenodeoxycholic Acid co-treated with Glycodeoxycholic Acid co-treated with Glycocholic Acid co-treated with Acetaminophen] results in decreased expression of ADH6 mRNA (PMID 33819548)
- [the compound co-treated with Deoxycholic Acid co-treated with Chenodeoxycholic Acid co-treated with Glycodeoxycholic Acid co-treated with Glycocholic Acid co-treated with Atazanavir Sulfate] results in decreased expression of ADH6 mRNA (PMID 33819548)
- [the compound co-treated with Deoxycholic Acid co-treated with Chenodeoxycholic Acid co-treated with Glycodeoxycholic Acid co-treated with Glycocholic Acid co-treated with Cyclosporine] results in decreased expression of ADH6 mRNA (PMID 33819548)
- [the compound co-treated with Deoxycholic Acid co-treated with Chenodeoxycholic Acid co-treated with Glycodeoxycholic Acid co-treated with Glycocholic Acid co-treated with nefazodone] results in decreased expression of ADH6 mRNA (PMID 33819548)
- [the compound co-treated with Deoxycholic Acid co-treated with Chenodeoxycholic Acid co-treated with Glycodeoxycholic Acid co-treated with Glycocholic Acid co-treated with Tartrazine] results in decreased expression of ADH6 mRNA (PMID 33819548)
- [the compound co-treated with Deoxycholic Acid co-treated with Chenodeoxycholic Acid co-treated with Glycodeoxycholic Acid co-treated with Glycocholic Acid] results in decreased expression of ADH6 mRNA (PMID 33819548)
- [6-hydroxy-5-((p- sulfophenyl)azo)-2-naphthalenesulfonic acid disodium salt co-treated with the compound co-treated with Deoxycholic Acid co-treated with Chenodeoxycholic Acid co-treated with Glycodeoxycholic Acid co-treated with Glycocholic Acid] results in decreased expression of AFM mRNA (PMID 34589561)
- [Acetaminophen co-treated with the compound co-treated with Deoxycholic Acid co-treated with Chenodeoxycholic Acid co-treated with Glycodeoxycholic Acid co-treated with Glycocholic Acid] results in decreased expression of AFM mRNA (PMID 34589561)
- [Tartrazine co-treated with the compound co-treated with Deoxycholic Acid co-treated with Chenodeoxycholic Acid co-treated with Glycodeoxycholic Acid co-treated with Glycocholic Acid] results in decreased expression of AFM mRNA (PMID 34589561)
- [the compound co-treated with Deoxycholic Acid co-treated with Chenodeoxycholic Acid co-treated with Glycodeoxycholic Acid co-treated with Glycocholic Acid] results in decreased expression of AGXT2 mRNA (PMID 34589561)
- [6-hydroxy-5-((p- sulfophenyl)azo)-2-naphthalenesulfonic acid disodium salt co-treated with the compound co-treated with Deoxycholic Acid co-treated with Chenodeoxycholic Acid co-treated with Glycodeoxycholic Acid co-treated with Glycocholic Acid] results in decreased expression of AHSG mRNA (PMID 34589561)
- [Acetaminophen co-treated with the compound co-treated with Deoxycholic Acid co-treated with Chenodeoxycholic Acid co-treated with Glycodeoxycholic Acid co-treated with Glycocholic Acid] results in decreased expression of AHSG mRNA (PMID 34589561)
- [Tartrazine co-treated with the compound co-treated with Deoxycholic Acid co-treated with Chenodeoxycholic Acid co-treated with Glycodeoxycholic Acid co-treated with Glycocholic Acid] results in decreased expression of AHSG mRNA (PMID 34589561)
- [Cyclosporine co-treated with the compound co-treated with Deoxycholic Acid co-treated with Chenodeoxycholic Acid co-treated with Glycodeoxycholic Acid co-treated with Glycocholic Acid] results in decreased expression of AKR1A1 mRNA (PMID 32152650)
- [6-hydroxy-5-((p- sulfophenyl)azo)-2-naphthalenesulfonic acid disodium salt co-treated with the compound co-treated with Deoxycholic Acid co-treated with Chenodeoxycholic Acid co-treated with Glycodeoxycholic Acid co-treated with Glycocholic Acid] results in increased expression of AKR1C1 mRNA (PMID 34589561)
- [Tartrazine co-treated with the compound co-treated with Deoxycholic Acid co-treated with Chenodeoxycholic Acid co-treated with Glycodeoxycholic Acid co-treated with Glycocholic Acid] results in increased expression of AKR1C1 mRNA (PMID 34589561)
- [the compound co-treated with Deoxycholic Acid co-treated with Chenodeoxycholic Acid co-treated with Glycodeoxycholic Acid co-treated with Glycocholic Acid co-treated with 6-hydroxy-5-((p- sulfophenyl)azo)-2-naphthalenesulfonic acid disodium salt] results in decreased expression of AKR1C4 mRNA (PMID 33819548)
- [the compound co-treated with Deoxycholic Acid co-treated with Chenodeoxycholic Acid co-treated with Glycodeoxycholic Acid co-treated with Glycocholic Acid co-treated with Acetaminophen] results in decreased expression of AKR1C4 mRNA (PMID 33819548)
- [the compound co-treated with Deoxycholic Acid co-treated with Chenodeoxycholic Acid co-treated with Glycodeoxycholic Acid co-treated with Glycocholic Acid co-treated with Atazanavir Sulfate] results in decreased expression of AKR1C4 mRNA (PMID 33819548)
- [the compound co-treated with Deoxycholic Acid co-treated with Chenodeoxycholic Acid co-treated with Glycodeoxycholic Acid co-treated with Glycocholic Acid co-treated with Cyclosporine] results in decreased expression of AKR1C4 mRNA (PMID 33819548)
- [the compound co-treated with Deoxycholic Acid co-treated with Chenodeoxycholic Acid co-treated with Glycodeoxycholic Acid co-treated with Glycocholic Acid co-treated with nefazodone] results in decreased expression of AKR1C4 mRNA (PMID 33819548)
- [the compound co-treated with Deoxycholic Acid co-treated with Chenodeoxycholic Acid co-treated with Glycodeoxycholic Acid co-treated with Glycocholic Acid co-treated with Tartrazine] results in decreased expression of AKR1C4 mRNA (PMID 33819548)
- [the compound co-treated with Deoxycholic Acid co-treated with Chenodeoxycholic Acid co-treated with Glycodeoxycholic Acid co-treated with Glycocholic Acid] results in decreased expression of AKR1C4 mRNA (PMID 33819548)
- [the compound co-treated with Deoxycholic Acid co-treated with Chenodeoxycholic Acid co-treated with Glycodeoxycholic Acid co-treated with Glycocholic Acid co-treated with 6-hydroxy-5-((p- sulfophenyl)azo)-2-naphthalenesulfonic acid disodium salt] results in decreased expression of AKR1D1 mRNA (PMID 33819548)
- [the compound co-treated with Deoxycholic Acid co-treated with Chenodeoxycholic Acid co-treated with Glycodeoxycholic Acid co-treated with Glycocholic Acid co-treated with Acetaminophen] results in decreased expression of AKR1D1 mRNA (PMID 33819548)
- [the compound co-treated with Deoxycholic Acid co-treated with Chenodeoxycholic Acid co-treated with Glycodeoxycholic Acid co-treated with Glycocholic Acid co-treated with Atazanavir Sulfate] results in decreased expression of AKR1D1 mRNA (PMID 33819548)
- [the compound co-treated with Deoxycholic Acid co-treated with Chenodeoxycholic Acid co-treated with Glycodeoxycholic Acid co-treated with Glycocholic Acid co-treated with Cyclosporine] results in decreased expression of AKR1D1 mRNA (PMID 33819548)
- [the compound co-treated with Deoxycholic Acid co-treated with Chenodeoxycholic Acid co-treated with Glycodeoxycholic Acid co-treated with Glycocholic Acid co-treated with nefazodone] results in decreased expression of AKR1D1 mRNA (PMID 33819548)

Compound: Glycochenodeoxycholic Acid (MeSH D005999)
